Processing, extracellular regulation, and signaling mechanisms of GDF11 and MSTN
Similar sequences but dissimilar biological functions of GDF11 and myostatin. Joonho Suh, et al. Exp Mol Med. 2020 Oct;52(10):1673-1693. PMC8080601, F3

GDF11 and MSTN are initially synthesized as precursor proteins that undergo proteolytic processing to generate biologically active mature dimers. After removal of the signal peptide (S) by a signal peptidase, pro-GDF11/MSTN is cleaved by a furin-like protease to produce a latent complex, in which the mature domain (MD) is noncovalently associated with the prodomain (PD). The latent complex is additionally cleaved by a BMP1/TLD-like metalloproteinase to generate the mature, disulfide-linked dimer (marked in dark gray) that elicits signal transduction. The latent complex has been shown to be capable of existing in a triggered state, allowing it to initiate signaling events. The mature GDF11/MSTN ligand binds to activin type 2 receptors (ACVR2A/2B) that subsequently recruit activin type 1 receptors (ALK4/5/7) to signal through the canonical SMAD2/3 pathway. Activation of noncanonical pathways, including ERK, JNK, and p38 MAPK, has also been reported. In addition, GDF11 has been demonstrated to activate the SMAD1/5/9 pathway in endothelial cells and osteoblasts,,,. Dotted lines with an arrowhead indicate noncanonical pathways, and solid lines with an arrowhead indicate canonical pathways.

Possible Homo sapiens genes, matched automatically to the figure's text: GDF11, BMP1, SMAD4, SMAD1, SMAD5, SMAD9, SMAD2, SMAD3, ACVR2A, FSTL3, LTBP3
Possible Mus musculus genes, matched automatically to the figure's text: Gdf11, Bmp1, Pd, Smad4, Smad1, Smad5, Smad9, Smad2, Smad3, Acvr2a, Fstl3, Ltbp3
